Pseudomonas aeruginosa PA14 (BioModels MODEL2205090001): Polycyclic aromatic hydrocarbon degradation
Organism: Pseudomonas aeruginosa UCBPP-PA14
1 reaction and 2 genes.
The model assigns no subsystems; reactions are grouped by the KEGG pathway of their KEGG reaction, so a group may be only a fragment of its pathway.

- O2 + 3,4-Dihydroxybenzoate -> 2 H+ + Cis,cis-Butadiene-1,2,4-tricarboxylate in the cytosol. Protocatechuate 3 4 dioxygenase (EC 1.13.11.3), encoded by PA14_01900 and PA14_01910.

Genes: PA14_01900, PA14_01910